MNXR180310: rxn520_p

Reaction: 8 hn (MNXM162292) + 2 NADP(+) (MNXM5) + 2 H2O (WATER) = O2 (MNXM735438) + 2 NADPH (MNXM738702)
Not balanced or not checked.

The same reaction in each source database:
- ModelSEED rxn33418 (rxn520_p): 2 H2O + 2 NADP + 8 hn = 2 NADPH + O2 + 2 H+
